Reaction catalysed:
- NAD(+) + ATP = ADP + NADP(+) + H(+)
Rhea reactions: NAD(+) + ATP = ADP + NADP(+) + H(+) (RHEA:18629)
Cofactors recorded on its proteins: a divalent metal cation (526), Ca(2+) (2), Mg(2+) (2), Mn(2+) (1)

- Methanococcus maripaludis (strain DSM 14266 / JCM 13030 / NBRC 101832 / S2 / LL): MMP1489 (Q6LX63)
- Methanocorpusculum labreanum (strain ATCC 43576 / DSM 4855 / Z): nadK (A2SQJ8)
- Methanoculleus marisnigri (strain ATCC 35101 / DSM 1498 / JR1): nadK (A3CU51)
- Methanopyrus kandleri (strain AV19 / DSM 6324 / JCM 9639 / NBRC 100938): nadK (Q8TXD2)
- Methanoregula boonei (strain DSM 21154 / JCM 14090 / 6A8): nadK (A7I809)
- Methanosarcina acetivorans (strain ATCC 35395 / DSM 2834 / JCM 12185 / C2A): nadK (Q8TKQ5)
- Methanosarcina barkeri (strain Fusaro / DSM 804): nadK (Q46AH3)
- Methanosarcina mazei (strain ATCC BAA-159 / DSM 3647 / Goe1 / Go1 / JCM 11833 / OCM 88) (Methanosarcina frisia): nadK (Q8PTD1)
- Methanosphaera stadtmanae (strain ATCC 43021 / DSM 3091 / JCM 11832 / MCB-3): nadK (Q2NEP6)
- Methanosphaerula palustris (strain ATCC BAA-1556 / DSM 19958 / E1-9c): nadK (B8GEC2)
- Methanospirillum hungatei JF-1 (strain ATCC 27890 / DSM 864 / NBRC 100397 / JF-1): nadK (Q2FQ95)
- Methanothermobacter thermautotrophicus (strain ATCC 29096 / DSM 1053 / JCM 10044 / NBRC 100330 / Delta H) (Methanobacterium thermoautotrophicum): nadK (O26958)
- Methylibium petroleiphilum (strain ATCC BAA-1232 / LMG 22953 / PM1): nadK (A2SL48)
- Methylococcus capsulatus (strain ATCC 33009 / NCIMB 11132 / Bath): nadK (Q607A2)
- Moorella thermoacetica (strain ATCC 39073 / JCM 9320): nadK (Q2RIC1)
- Mus musculus (Mouse): Nadk2 (Q8C5H8), Nadk (P58058)
- Mycobacterium bovis (strain ATCC BAA-935 / AF2122/97): nadK (P0A5S7)
- Mycobacterium leprae (strain Br4923): nadK (B8ZRH2)
- Mycobacterium leprae (strain TN): nadK (Q49897)
- Mycobacterium tuberculosis (strain ATCC 25618 / H37Rv): ppnK (P9WHV7)
- Mycobacterium tuberculosis (strain CDC 1551 / Oshkosh): nadK (P9WHV6)
- Mycolicibacterium paratuberculosis (strain ATCC BAA-968 / K-10) (Mycobacterium paratuberculosis): nadK (Q740E9)
- Mycoplasmoides gallisepticum (strain R(low / passage 15 / clone 2)) (Mycoplasma gallisepticum): nadK (Q7NAU0)
- Mycoplasmoides genitalium (strain ATCC 33530 / DSM 19775 / NCTC 10195 / G37) (Mycoplasma genitalium): nadK (P47374)
- Mycoplasmoides pneumoniae (strain ATCC 29342 / M129 / Subtype 1) (Mycoplasma pneumoniae): nadK (P75508)
- Natranaerobius thermophilus (strain ATCC BAA-1301 / DSM 18059 / JW/NM-WN-LF): nadK (B2A524)
- Natronomonas pharaonis (strain ATCC 35678 / DSM 2160 / CIP 103997 / JCM 8858 / NBRC 14720 / NCIMB 2260 / Gabara) (Halobacterium pharaonis): nadK (Q3IR96)
- Neisseria gonorrhoeae (strain ATCC 700825 / FA 1090): nadK (Q5F9K3)
- Neisseria gonorrhoeae (strain NCCP11945): nadK (B4RK90)
- Neisseria meningitidis serogroup A / serotype 4A (strain DSM 15465 / Z2491): nadK (P65772)
- Neisseria meningitidis serogroup B (strain ATCC BAA-335 / MC58): nadK (P65773)
- Neisseria meningitidis serogroup C (strain 053442): nadK (A9M3N9)
- Neisseria meningitidis serogroup C / serotype 2a (strain ATCC 700532 / DSM 15464 / FAM18): nadK (A1KT64)
- Nitratidesulfovibrio vulgaris (strain ATCC 29579 / DSM 644 / CCUG 34227 / NCIMB 8303 / VKM B-1760 / Hildenborough) (Desulfovibrio vulgaris): nadK (Q72AV2)
- Nitratidesulfovibrio vulgaris (strain DP4) (Desulfovibrio vulgaris): nadK (A1VCX9)
- Nitratidesulfovibrio vulgaris (strain DSM 19637 / Miyazaki F) (Desulfovibrio vulgaris): nadK (B8DKV9)
- Nitrosococcus oceani (strain ATCC 19707 / BCRC 17464 / JCM 30415 / NCIMB 11848 / C-107): nadK (Q3JBV4)
- Nitrosomonas europaea (strain ATCC 19718 / CIP 103999 / KCTC 2705 / NBRC 14298): nadK (Q82UK6)
- Nitrosomonas eutropha (strain DSM 101675 / C91 / Nm57): nadK (Q0AHZ4)
- Nitrosospira multiformis (strain ATCC 25196 / NCIMB 11849 / C 71): nadK (Q2Y6B0)
- Nocardia farcinica (strain IFM 10152): nadK (Q5YY98)
- Nostoc sp. (strain PCC 7120 / SAG 25.82 / UTEX 2576): nadK1 (Q8Z074), nadK2 (Q8YN19)
- Oceanobacillus iheyensis (strain DSM 14371 / CIP 107618 / JCM 11309 / KCTC 3954 / HTE831): nadK1 (Q8ERS9), nadK2 (Q8EPB4)
- Oleidesulfovibrio alaskensis (strain ATCC BAA-1058 / DSM 17464 / G20) (Desulfovibrio alaskensis): nadK (Q30Y32)
- Oryza sativa subsp. japonica (Rice): Os01g0957000 (Q5JK52), Os11g0191400 (Q53NI2), Os05g0388400 (Q60E60)
- Paraburkholderia phymatum (strain DSM 17167 / CIP 108236 / LMG 21445 / STM815) (Burkholderia phymatum): nadK (B2JGE9)
- Paraburkholderia phytofirmans (strain DSM 17436 / LMG 22146 / PsJN) (Burkholderia phytofirmans): nadK (B2SXB6)
- Paraburkholderia xenovorans (strain LB400): nadK (Q145F7)
- Paracidovorax citrulli (strain AAC00-1) (Acidovorax citrulli): nadK (A1TT64)
- Paramagnetospirillum magneticum (strain ATCC 700264 / AMB-1) (Magnetospirillum magneticum): nadK (Q2WB09)
- Parasynechococcus marenigrum (strain WH8102): nadK1 (Q7U406), nadK2 (Q7U5U5)
- Parvibaculum lavamentivorans (strain DS-1 / DSM 13023 / NCIMB 13966): nadK (A7HWM6)
- Pasteurella multocida (strain Pm70): nadK (Q9CNU2)
- Pectobacterium atrosepticum (strain SCRI 1043 / ATCC BAA-672) (Erwinia carotovora subsp. atroseptica): nadK (Q6D8Y0)
- Pediococcus pentosaceus (strain ATCC 25745 / CCUG 21536 / LMG 10740 / 183-1w): nadK (Q03EW6)
- Pelodictyon phaeoclathratiforme (strain DSM 5477 / BU-1): nadK (B4SGW9)
- Pelotomaculum thermopropionicum (strain DSM 13744 / JCM 10971 / SI): nadK (A5D2Z8)
- Petrotoga mobilis (strain DSM 10674 / SJ95): nadK (A9BHU3)
- Photobacterium profundum (strain SS9): nadK (Q6LUA9)
- Photorhabdus laumondii subsp. laumondii (strain DSM 15139 / CIP 105565 / TT01) (Photorhabdus luminescens subsp. laumondii): nadK (Q7N1U6)
- Picrophilus torridus (strain ATCC 700027 / DSM 9790 / JCM 10055 / NBRC 100828 / KAW 2/3): nadK (Q6L2M4)
- Polaromonas naphthalenivorans (strain CJ2): nadK (A1VKP7)
- Polaromonas sp. (strain JS666 / ATCC BAA-500): nadK (Q12DZ0)
- Porphyromonas gingivalis (strain ATCC 33277 / DSM 20709 / CIP 103683 / JCM 12257 / NCTC 11834 / 2561): nadK (B2RIJ4)
- Porphyromonas gingivalis (strain ATCC BAA-308 / W83): nadK (Q51841)
- Prochlorococcus marinus (strain MIT 9312): nadK1 (Q31D25), nadK2 (Q319M2)
- Prochlorococcus marinus (strain MIT 9313): nadK1 (Q7V4D8), nadK2 (Q7V8H9)
- Prochlorococcus marinus (strain NATL2A): nadK1 (Q46HL7), nadK2 (Q46JK2)
- Prochlorococcus marinus (strain SARG / CCMP1375 / SS120): nadK1 (Q7VE34), nadK2 (Q7VAW0)
- Prochlorococcus marinus subsp. pastoris (strain CCMP1986 / NIES-2087 / MED4): nadK1 (Q7V3C2), nadK2 (Q7V0I8)
- Prosthecochloris aestuarii (strain DSM 271 / SK 413): nadK (B4S665)
- Protochlamydia amoebophila (strain UWE25): nadK (Q6MDK7)
- Pseudoalteromonas translucida (strain TAC 125): nadK (Q3IKR4)
- Pseudomonas aeruginosa (strain ATCC 15692 / DSM 22644 / CIP 104116 / JCM 14847 / LMG 12228 / 1C / PRS 101 / PAO1): nadK (Q9HZC0)
- Pseudomonas aeruginosa (strain LESB58): nadK (B7UUY3)
- Pseudomonas aeruginosa (strain UCBPP-PA14): nadK (Q02PQ1)
- Pseudomonas entomophila (strain DSM 28517 / CCUG 61470 / CECT 7985 / L48): nadK (Q1ICQ6)
- Pseudomonas fluorescens (strain ATCC BAA-477 / NRRL B-23932 / Pf-5): nadK (Q4KBJ2)
- Pseudomonas fluorescens (strain Pf0-1): nadK (Q3KE68)
- Pseudomonas fluorescens (strain SBW25): nadK (C3K9T0)
- Pseudomonas paraeruginosa (strain DSM 24068 / PA7) (Pseudomonas aeruginosa (strain PA7)): nadK (A6V2Y8)
- Pseudomonas putida (strain ATCC 47054 / DSM 6125 / CFBP 8728 / NCIMB 11950 / KT2440): nadK (Q88LC3)
- Pseudomonas putida (strain ATCC 700007 / DSM 6899 / JCM 31910 / BCRC 17059 / LMG 24140 / F1): nadK (A5W6U4)
- Pseudomonas putida (strain GB-1): nadK (B0KFA9)
- Pseudomonas putida (strain W619): nadK (B1J554)
- Pseudomonas savastanoi pv. phaseolicola (strain 1448A / Race 6) (Pseudomonas syringae pv. phaseolicola (strain 1448A / Race 6)): nadK (Q48FT7)
- Pseudomonas syringae pv. syringae (strain B728a): nadK (Q4ZVT9)
- Pseudomonas syringae pv. tomato (strain ATCC BAA-871 / DC3000): nadK (Q87YK2)
- Psychrobacter arcticus (strain DSM 17307 / VKM B-2377 / 273-4): nadK (Q4FRP5)
- Pyrococcus abyssi (strain GE5 / Orsay): nadK (Q9V081)
- Pyrococcus furiosus (strain ATCC 43587 / DSM 3638 / JCM 8422 / Vc1): nadK (Q8U1V2)
- Pyrococcus horikoshii (strain ATCC 700860 / DSM 12428 / JCM 9974 / NBRC 100139 / OT-3): nadK (O58801)
- Ralstonia nicotianae (strain ATCC BAA-1114 / GMI1000) (Ralstonia solanacearum): nadK (Q8XW25)
- Rattus norvegicus (Rat): Nadk2 (Q1HCL7)
- Rhizobium meliloti (strain 1021) (Ensifer meliloti) (Sinorhizobium meliloti): nadK (Q92QJ0)
- Rhizorhabdus wittichii (strain DSM 6014 / CCUG 31198 / JCM 15750 / NBRC 105917 / EY 4224 / RW1) (Sphingomonas wittichii): nadK (A5V6G8)
- Rhodococcus erythropolis (strain PR4 / NBRC 100887): nadK (C1A039)
- Rhodococcus jostii (strain RHA1): nadK (Q0SI70)
- Rhodococcus opacus (strain B4): nadK (C1ASY3)
- Rhodopirellula baltica (strain DSM 10527 / NCIMB 13988 / SH1): nadK (Q7UWB8)
- Rickettsia africae (strain ESF-5): nadK (C3PNH0)
- Rickettsia akari (strain Hartford): nadK (A8GNH0)
- Rickettsia bellii (strain OSU 85-389): nadK (A8GUT7)
- Rickettsia canadensis (strain McKiel): nadK (A8EYX8)
- Rickettsia conorii (strain ATCC VR-613 / Malish 7): nadK (Q92I08)
- Rickettsia felis (strain ATCC VR-1525 / URRWXCal2) (Rickettsia azadi): nadK (Q4ULP7)
- Rickettsia peacockii (strain Rustic): nadK (C4K0J2)
- Rickettsia prowazekii (strain Madrid E): nadK (Q9ZDA2)
- Rickettsia rickettsii (strain Iowa): nadK (B0BXL4)
- Rickettsia rickettsii (strain Sheila Smith): nadK (A8GS48)
- Rickettsia typhi (strain ATCC VR-144 / Wilmington): nadK (Q68WT8)
- Ruminiclostridium cellulolyticum (strain ATCC 35319 / DSM 5812 / JCM 6584 / H10) (Clostridium cellulolyticum): nadK (B8I3A3)
- Saccharolobus islandicus (strain L.S.2.15 / Lassen #1) (Sulfolobus islandicus): nadK (C3MJB1)
- Saccharolobus islandicus (strain M.14.25 / Kamchatka #1) (Sulfolobus islandicus): nadK (C3MTP3)
- Saccharolobus islandicus (strain M.16.27) (Sulfolobus islandicus): nadK (C3MZX9)
- Saccharolobus islandicus (strain M.16.4 / Kamchatka #3) (Sulfolobus islandicus): nadK (C4KJF1)
- Saccharolobus islandicus (strain Y.G.57.14 / Yellowstone #1) (Sulfolobus islandicus): nadK (C3N7W1)
- Saccharolobus islandicus (strain Y.N.15.51 / Yellowstone #2) (Sulfolobus islandicus): nadK (C3NJ67)
- Saccharolobus solfataricus (strain ATCC 35092 / DSM 1617 / JCM 11322 / P2) (Sulfolobus solfataricus): nadK (Q97WJ8)
- Saccharomyces cerevisiae (strain ATCC 204508 / S288c) (Baker's yeast): UTR1 (P21373)
- Saccharophagus degradans (strain 2-40 / ATCC 43961 / DSM 17024): nadK (Q21JY6)
- Salmonella agona (strain SL483): nadK (B5F295)
- Salmonella choleraesuis (strain SC-B67): nadK (Q57L24)
- Salmonella dublin (strain CT_02021853): nadK (B5FS14)
- Salmonella enteritidis PT4 (strain P125109): nadK (B5QUH0)
- Salmonella gallinarum (strain 287/91 / NCTC 13346): nadK (B5RD91)
- Salmonella heidelberg (strain SL476): nadK (B4TE58)
- Salmonella newport (strain SL254): nadK (B4T2C0)
- Salmonella paratyphi A (strain AKU_12601): nadK (B5BEA1)
- Salmonella paratyphi A (strain ATCC 9150 / SARB42): nadK (Q5PFG7)
- Salmonella schwarzengrund (strain CVM19633): nadK (B4TS62)
- Salmonella typhi: nadK (P65775)
- Salmonella typhimurium (strain LT2 / SGSC1412 / ATCC 700720): nadK (P65774)
- Serratia proteamaculans (strain 568): nadK (A8GI41)
- Shewanella baltica (strain OS155 / ATCC BAA-1091): nadK (A3D2B0)
- Shewanella baltica (strain OS185): nadK (A6WL02)
- Shewanella baltica (strain OS195): nadK (A9KTL1)
- Shewanella denitrificans (strain OS217 / ATCC BAA-1090 / DSM 15013): nadK (Q12L24)
- Shewanella frigidimarina (strain NCIMB 400): nadK (Q07ZD2)
- Shewanella halifaxensis (strain HAW-EB4): nadK (B0TQ38)
- Shewanella loihica (strain ATCC BAA-1088 / PV-4): nadK (A3QGP1)
- Shewanella oneidensis (strain ATCC 700550 / JCM 31522 / CIP 106686 / LMG 19005 / NCIMB 14063 / MR-1): nadK (Q8EGS1)
- Shewanella piezotolerans (strain WP3 / JCM 13877): nadK (B8CS28)
- Shewanella putrefaciens (strain CN-32 / ATCC BAA-453): nadK (A4Y4W8)
- Shewanella sp. (strain ANA-3): nadK (A0KZB1)
- Shewanella sp. (strain MR-4): nadK (Q0HGL3)
- Shewanella sp. (strain MR-7): nadK (Q0HSW4)
- Shewanella sp. (strain W3-18-1): nadK (A1RLV5)
- Shewanella woodyi (strain ATCC 51908 / MS32): nadK (B1KQZ0)
- Shigella boydii serotype 18 (strain CDC 3083-94 / BS512): nadK (B2TYN7)
- Shigella boydii serotype 4 (strain Sb227): nadK (Q31XD1)
- Shigella dysenteriae serotype 1 (strain Sd197): nadK (Q32CX4)
- Shigella flexneri: nadK (P0A7B4)
- Shigella flexneri serotype 5b (strain 8401): nadK (Q0T182)
- Shigella sonnei (strain Ss046): nadK (Q3YYM4)
- Shouchella clausii (strain KSM-K16) (Alkalihalobacillus clausii): nadK (Q5WF06)
- Sodalis glossinidius (strain morsitans): nadK (Q2NS01)
- Solibacter usitatus (strain Ellin6076): nadK (Q02A16)
- Staphylococcus aureus (strain COL): nadK (Q5HH78)
- Staphylococcus aureus (strain JH1): nadK (A6U0B2)
- Staphylococcus aureus (strain JH9): nadK (A5IRI3)
- Staphylococcus aureus (strain MRSA252): nadK (Q6GI79)
- Staphylococcus aureus (strain MSSA476): nadK (Q6GAS0)
- Staphylococcus aureus (strain MW2): nadK (P65778)
- Staphylococcus aureus (strain Mu3 / ATCC 700698): nadK (A7X0N2)
- Staphylococcus aureus (strain Mu50 / ATCC 700699): nadK (P65776)
- Staphylococcus aureus (strain N315): nadK (P65777)
- Staphylococcus aureus (strain NCTC 8325 / PS 47): nadK (Q2G1Z9)
- Staphylococcus aureus (strain Newman): nadK (A6QFL7)
- Staphylococcus aureus (strain USA300 / TCH1516): nadK (A8Z0B0)
- Staphylococcus aureus (strain USA300): nadK (Q2FI70)
- Staphylococcus aureus (strain bovine RF122 / ET3-1): nadK (Q2YWX6)
- Staphylococcus carnosus (strain TM300): nadK (B9DIP5)
- Staphylococcus epidermidis (strain ATCC 12228 / FDA PCI 1200): nadK (Q8CT62)
- Staphylococcus epidermidis (strain ATCC 35984 / DSM 28319 / BCRC 17069 / CCUG 31568 / BM 3577 / RP62A): nadK (Q5HQG2)
- Staphylococcus haemolyticus (strain JCSC1435): nadK (Q4L515)
- Staphylococcus saprophyticus subsp. saprophyticus (strain ATCC 15305 / DSM 20229 / NCIMB 8711 / NCTC 7292 / S-41): nadK (Q49WD6)
- Streptococcus agalactiae serotype III (strain NEM316): nadK (Q8E571)
- Streptococcus agalactiae serotype Ia (strain ATCC 27591 / A909 / CDC SS700): nadK (Q3K103)
- Streptococcus agalactiae serotype V (strain ATCC BAA-611 / 2603 V/R): nadK (Q8DZK7)
- Streptococcus gordonii (strain Challis / ATCC 35105 / BCRC 15272 / CH1 / DL1 / V288): nadK (A8AXJ8)
- Streptococcus mutans serotype c (strain ATCC 700610 / UA159): nadK (Q8DU98)
- Streptococcus pneumoniae (strain 70585): nadK (C1C794)
- Streptococcus pneumoniae (strain ATCC 700669 / Spain 23F-1): nadK (B8ZPU4)
- Streptococcus pneumoniae (strain ATCC BAA-255 / R6): nadK (P65780)
- Streptococcus pneumoniae (strain Hungary19A-6): nadK (B1IBN7)
- Streptococcus pneumoniae (strain JJA): nadK (C1CE84)
- Streptococcus pneumoniae (strain P1031): nadK (C1CKG4)
- Streptococcus pneumoniae (strain Taiwan19F-14): nadK (C1CRK0)
- Streptococcus pneumoniae serotype 19F (strain G54): nadK (B5E4L2)
- Streptococcus pneumoniae serotype 2 (strain D39 / NCTC 7466): nadK (Q04KI9)
- Streptococcus pneumoniae serotype 4 (strain ATCC BAA-334 / TIGR4): nadK (P65779)
- Streptococcus pyogenes serotype M1: nadK (P65781)
- Streptococcus pyogenes serotype M12 (strain MGAS2096): nadK (Q1JBT2)
- Streptococcus pyogenes serotype M12 (strain MGAS9429): nadK (Q1JLR5)
- Streptococcus pyogenes serotype M18 (strain MGAS8232): nadK (P65783)
- Streptococcus pyogenes serotype M2 (strain MGAS10270): nadK (Q1JGW5)
- Streptococcus pyogenes serotype M28 (strain MGAS6180): nadK (Q48TM3)
- Streptococcus pyogenes serotype M3 (strain ATCC BAA-595 / MGAS315): nadK (P0DD16)
- Streptococcus pyogenes serotype M3 (strain SSI-1): nadK (P0DD17)
- Streptococcus pyogenes serotype M4 (strain MGAS10750): nadK (Q1J6N4)
- Streptococcus pyogenes serotype M6 (strain ATCC BAA-946 / MGAS10394): nadK (Q5XC82)
- Streptococcus thermophilus (strain ATCC BAA-250 / LMG 18311): nadK (Q5M3G7)
- Streptococcus thermophilus (strain CNRZ 1066): nadK (Q5LYV4)
- Streptomyces avermitilis (strain ATCC 31267 / DSM 46492 / JCM 5070 / NBRC 14893 / NCIMB 12804 / NRRL 8165 / MA-4680): nadK1 (Q82P98), nadK2 (Q829B4)
- Streptomyces coelicolor (strain ATCC BAA-471 / A3(2) / M145): nadK1 (Q9RJS6), nadK2 (Q9S219)
- Sulfurimonas denitrificans (strain ATCC 33889 / DSM 1251) (Thiomicrospira denitrificans (strain ATCC 33889 / DSM 1251)): nadK (Q30RL8)
- Sulfurisphaera tokodaii (strain DSM 16993 / JCM 10545 / NBRC 100140 / 7) (Sulfolobus tokodaii): nadK (Q96YN6)
- Symbiobacterium thermophilum (strain DSM 24528 / JCM 14929 / IAM 14863 / T): nadK (Q67NC1)
- Synechococcus sp. (strain ATCC 27144 / PCC 6301 / SAUG 1402/1) (Anacystis nidulans): nadK1 (Q5MZV1), nadK2 (Q5N133)
- Synechocystis sp. (strain ATCC 27184 / PCC 6803 / Kazusa): nadK1 (P73955), nadK2 (P74430)
- Syntrophobacter fumaroxidans (strain DSM 10017 / MPOB): nadK (A0LG64)
- Syntrophomonas wolfei subsp. wolfei (strain DSM 2245B / Goettingen): nadK (Q0AZE0)
- Syntrophotalea carbinolica (strain DSM 2380 / NBRC 103641 / GraBd1) (Pelobacter carbinolicus): nadK (Q3A241)
- Teredinibacter turnerae (strain ATCC 39867 / T7901): nadK (C5BL09)
- Thermoanaerobacter pseudethanolicus (strain ATCC 33223 / 39E) (Clostridium thermohydrosulfuricum): nadK (B0K9E7)
- Thermoanaerobacter sp. (strain X514): nadK (B0K0V4)
- Thermobifida fusca (strain YX): nadK (Q47NA3)
- Thermococcus gammatolerans (strain DSM 15229 / JCM 11827 / EJ3): nadK (C5A3H8)
- Thermococcus kodakarensis (strain ATCC BAA-918 / JCM 12380 / KOD1) (Pyrococcus kodakaraensis (strain KOD1)): nadK (Q5JEW5)
- Thermococcus onnurineus (strain NA1): nadK (B6YUD7)
- Thermococcus sibiricus (strain DSM 12597 / MM 739): nadK (C6A5J6)
- Thermomicrobium roseum (strain ATCC 27502 / DSM 5159 / P-2): nadK (B9KXL1)
- Thermoplasma acidophilum (strain ATCC 25905 / DSM 1728 / JCM 9062 / NBRC 15155 / AMRC-C165): nadK (Q9HKH7)
- Thermoplasma volcanium (strain ATCC 51530 / DSM 4299 / JCM 9571 / NBRC 15438 / GSS1): nadK (Q979U7)
- Thermosipho africanus (strain TCF52B): nadK (B7IE73)
- Thermosipho melanesiensis (strain DSM 12029 / CIP 104789 / BI429): nadK (A6LN85)
- Thermosynechococcus vestitus (strain NIES-2133 / IAM M-273 / BP-1): nadK1 (Q8RR32), nadK2 (Q8DKK1)
- Thermotoga maritima (strain ATCC 43589 / DSM 3109 / JCM 10099 / NBRC 100826 / MSB8): NADK (Q9X255)
- Thermotoga neapolitana (strain ATCC 49049 / DSM 4359 / NBRC 107923 / NS-E): nadK (B9K824)
- Thermotoga petrophila (strain ATCC BAA-488 / DSM 13995 / JCM 10881 / RKU-1): nadK (A5ILH3)
- Thermotoga sp. (strain RQ2): nadK (B1LAU0)
- Thiobacillus denitrificans (strain ATCC 25259 / T1): nadK (Q3SHA5)
- Tolumonas auensis (strain DSM 9187 / NBRC 110442 / TA 4): nadK (C4L8Y7)
- Treponema denticola (strain ATCC 35405 / DSM 14222 / CIP 103919 / JCM 8153 / KCTC 15104): nadK (Q73MB8)
- Treponema pallidum (strain DSM 117211 / Nichols): nadK (O83455)
- Treponema pallidum subsp. pallidum (strain SS14): nadK (B2S337)
- Trichlorobacter lovleyi (strain ATCC BAA-1151 / DSM 17278 / SZ) (Geobacter lovleyi): nadK (B3E6Y9)
- Trichormus variabilis (strain ATCC 29413 / PCC 7937) (Anabaena variabilis): nadK1 (Q3M9K5), nadK2 (Q3MBU3)
- Tropheryma whipplei (strain TW08/27) (Whipple's bacillus): nadK (Q83IC3)
- Tropheryma whipplei (strain Twist) (Whipple's bacillus): nadK (Q83GX6)
- Ureaplasma parvum serovar 3 (strain ATCC 700970): nadK (Q9PQW6)
- Variovorax paradoxus (strain S110): nadK (C5CYY6)
- Verminephrobacter eiseniae (strain EF01-2): nadK (A1WGS0)
- Vibrio atlanticus (strain LGP32) (Vibrio splendidus (strain Mel32)): nadK (B7VJW6)
- Vibrio campbellii (strain ATCC BAA-1116): nadK (A7MWW3)
- Vibrio cholerae serotype O1 (strain ATCC 39315 / El Tor Inaba N16961): nadK (Q9KTP8)
- Vibrio cholerae serotype O1 (strain ATCC 39541 / Classical Ogawa 395 / O395): nadK (A5F368)
- Vibrio cholerae serotype O1 (strain M66-2): nadK (C3LTA3)
- Vibrio parahaemolyticus serotype O3:K6 (strain RIMD 2210633): nadK (Q87RX6)
- Vibrio vulnificus (strain CMCP6): nadK (Q8DF58)
- Vibrio vulnificus (strain YJ016): nadK (Q7MN93)
- Wigglesworthia glossinidia brevipalpis: nadK (Q8D391)
- Wolinella succinogenes (strain ATCC 29543 / DSM 1740 / CCUG 13145 / JCM 31913 / LMG 7466 / NCTC 11488 / FDC 602W) (Vibrio succinogenes): nadK (Q7MR67)
- Xanthomonas campestris pv. campestris (strain 8004): nadK (Q4UT86)
- Xanthomonas campestris pv. campestris (strain ATCC 33913 / DSM 3586 / NCPPB 528 / LMG 568 / P 25): nadK (Q8PAD9)
- Xanthomonas citri pv. citri (strain 306): nadK (Q8PM39)
- Xanthomonas euvesicatoria pv. vesicatoria (strain 85-10) (Xanthomonas campestris pv. vesicatoria): nadK (Q3BV46)
- Xanthomonas oryzae pv. oryzae (strain MAFF 311018): nadK (Q2P310)
- Xenopus tropicalis (Western clawed frog) (Silurana tropicalis): nadk2 (Q08CZ6)
- Xylella fastidiosa (strain 9a5c): nadK (Q9PBQ0)
- Xylella fastidiosa (strain Temecula1 / ATCC 700964): nadK (Q87DA0)
- Yersinia pestis: nadK (Q8ZH09)
- Yersinia pseudotuberculosis serotype I (strain IP32953): nadK (Q66DA9)
- Zymomonas mobilis subsp. mobilis (strain ATCC 31821 / ZM4 / CP4): nadK (Q5NMV7)

This is EC 2.7.1.23, NAD(+) kinase.
Other names: DPN kinase
Class: Transferases (EC 2.-.-.-) > Transferring phosphorus-containing groups (EC 2.7.-.-) > Phosphotransferases with an alcohol group as acceptor (EC 2.7.1.-) (part 2 of 2)
